Organism: Homo sapiens
Source: CORUM
Cell line: HEK293T/17 cells
Purification: anti tag coimmunoprecipitation
Reference: PMID 22689652

Subunits (3):
- RGS9 (regulator of G protein signaling 9): Regulator of G-protein signaling 9
- GPR179 (G protein-coupled receptor 179): Probable G-protein coupled receptor 179
- GNB5 (G protein subunit beta 5): Guanine nucleotide-binding protein subunit beta-5

Complex: GNB5-GPR179-RGS9 complex
Data suggest that GPR179 is essential for the postsynaptic targeting of the RGS-GNB5 complexes in retinal ON bipolar neurons.
Functions: plasma membrane; G protein-coupled receptor signaling pathway; visual perception; dark adaptation
